Reaction: S-adenosyl-L-homocysteine (MNXM1102167) + elloramycin A (MNXM1364864) + H(+) (MNXM1) = S-adenosyl-L-methionine (MNXM1363767) + 8-demethyl-8-(2,3,4-tri-O-methyl-alpha-L-rhamnosyl)-tetracenomycin C (MNXM1368174)
Mass and charge balanced.

The same reaction in each source database:
- KEGG: S-Adenosyl-L-methionine + 8-Demethyl-8-(2,3,4-tri-O-methyl-alpha-L-rhamnosyl)tetracenomycin C <=> S-Adenosyl-L-homocysteine + Elloramycin A
- MetaCyc: S-adenosyl-L-methionine + 12-demethyl-elloramycin => elloramycin + S-adenosyl-L-homocysteine + H+

Names: S-adenosyl-L-methionine:8-demethyl-8-(2,3,4-tri-O-methyl-alpha-L-rhamnosyl)tetracenomycin-C O-methyltransferase; ElmD
EC numbers: 2.1.1; 2.1.1.-
Source identifiers: KEGG R10959, MetaCyc RXN-15402
MetaNetX MNXR196409
